NAD(+) biosynthesis in Caenorhabditis elegans

Class: Cofactor biosynthesis

Sub-pathway: NAD(+) from nicotinamide D-ribonucleotide
Step 1 of 1: Nicotinamide/nicotinic acid mononucleotide adenylyltransferase 2, gene nmat-2, UniProt P91851, EC 2.7.7.1, 2.7.7.18
  beta-nicotinamide D-ribonucleotide + ATP + H(+) = diphosphate + NAD(+) [RHEA:21360]
  nicotinate beta-D-ribonucleotide + ATP + H(+) = deamido-NAD(+) + diphosphate [RHEA:22860]
  Cofactors: a divalent metal cation
  Evidence for the pathway: by similarity

Sub-pathway: nicotinate D-ribonucleotide from nicotinate
Step 1 of 1: Nicotinate phosphoribosyltransferase, gene nprt-1, UniProt Q95XX1, EC 6.3.4.21
  5-phospho-alpha-D-ribose 1-diphosphate + nicotinate + ATP + H2O = nicotinate beta-D-ribonucleotide + ADP + phosphate + diphosphate [RHEA:36163]
  Cofactors: Mg(2+), Mn(2+)
  Function: Catalyzes the first step in the biosynthesis of NAD from nicotinic acid, the ATP-dependent synthesis of beta-nicotinate D-ribonucleotide from nicotinate and 5-phospho-D-ribose 1-phosphate. Helps prevent cellular oxidative stress via its role in NAD biosynthesis.
  Evidence for the pathway: by similarity

Sub-pathway: deamido-NAD(+) from nicotinate D-ribonucleotide
Step 1 of 1: Nicotinamide/nicotinic acid mononucleotide adenylyltransferase 2, gene nmat-2, UniProt P91851, EC 2.7.7.1, 2.7.7.18
  beta-nicotinamide D-ribonucleotide + ATP + H(+) = diphosphate + NAD(+) [RHEA:21360]
  nicotinate beta-D-ribonucleotide + ATP + H(+) = deamido-NAD(+) + diphosphate [RHEA:22860]
  Cofactors: a divalent metal cation
  Function: Catalyzes the formation of NAD(+) from nicotinamide mononucleotide (NMN) and ATP. Can also use the deamidated form; nicotinic acid mononucleotide (NaMN) as substrate.
  Evidence for the pathway: by similarity

Sub-pathway: quinolinate from L-kynurenine
Step 1 of 3: Kynurenine 3-monooxygenase, gene kmo-1, UniProt Q21795, EC 1.14.13.9
  L-kynurenine + NADPH + O2 + H(+) = 3-hydroxy-L-kynurenine + NADP(+) + H2O [RHEA:20545]
  Cofactors: FAD
  Location: Mitochondrion. Membrane; Multi-pass membrane protein
  Function: Catalyzes the hydroxylation of L-kynurenine (L-Kyn) to form 3-hydroxy-L-kynurenine (L-3OHKyn). Required for synthesis of quinolinic acid.
  Evidence for the pathway: by sequence model
Step 2 of 3: Kynureninase, gene kynu-1, UniProt Q18026, EC 3.7.1.3
  L-kynurenine + H2O = anthranilate + L-alanine + H(+) [RHEA:16813]
  3-hydroxy-L-kynurenine + H2O = 3-hydroxyanthranilate + L-alanine + H(+) [RHEA:25143]
  Cofactors: pyridoxal 5'-phosphate
  Location: Cytoplasm
  Evidence for the pathway: by sequence model
Step 3 of 3: 3-hydroxyanthranilate 3,4-dioxygenase, gene haao-1, UniProt Q19341, EC 1.13.11.6
  3-hydroxyanthranilate + O2 = (2Z,4Z)-2-amino-3-carboxymuconate 6-semialdehyde [RHEA:17953]
  Cofactors: Fe(2+)
  Location: Cytoplasm
  Evidence for the pathway: by sequence model
